MNXR116377: RXN-10444.c

Reaction: NADH + 2-iodobenzoate + H(+) + O2 = iodide + CO2 + catechol + NAD(+)
Mass and charge balanced.
Compounds:
- NADH (MNXM10; chebi:57945), C21H27N7O14P2, charge -2, SMILES NC(=O)C1=CN([C@@H]2O[C@H](COP(=O)([O-])OP(=O)([O-])OC[C@H]3O[C@@H](N4C=NC5=C4N=CN=C5N)[C@H](O)[C@@H]3O)[C@@H](O)[C@H]2O)C=CC1
- 2-iodobenzoate (MNXM14271; chebi:59122), C7H4IO2, charge -1, SMILES O=C([O-])C1=CC=CC=C1I
- H(+) (MNXM1; mnx:PROTON), H, charge 1, SMILES [H+]
- O2 (MNXM735438; chebi:15379), O2, charge 0, SMILES O=O
- iodide (MNXM1371248; chebi:16382), I, charge -1, SMILES [I-]
- CO2 (MNXM13; chebi:16526), CO2, charge 0, SMILES O=C=O
- catechol (MNXM731896; chebi:18135), C6H6O2, charge 0, SMILES OC1=CC=CC=C1O
- NAD(+) (MNXM8; chebi:57540), C21H26N7O14P2, charge -1, SMILES NC(=O)C1=CC=C[N+]([C@@H]2O[C@H](COP(=O)([O-])OP(=O)([O-])OC[C@H]3O[C@@H](N4C=NC5=C4N=CN=C5N)[C@H](O)[C@@H]3O)[C@@H](O)[C@H]2O)=C1
EC numbers: 1.14.12.13 (2-halobenzoate 1,2-dioxygenase)

The same reaction in each source database:
- MetaCyc RXN-10444: 2-iodobenzoate + NADH + H+ + dioxygen => catechol + iodide + NAD+ + CO2
- ModelSEED rxn20918 (RXN-10444.c): NADH + O2 + H+ + 2-iodobenzoate = NAD + CO2 + Catechol + I-
